Regulon: MntR regulon
Species: Renibacterium salmoninarum ATCC 33209
Database: RegPrecise 3
Biological process: Manganese homeostasis
Effector: Manganese ion, (Mn2+)
Regulator family: DtxR
Regulator locus tag: RSal33209_1375, RSal33209_0498
Regulog: MntR - Micrococcineae
Regulator type: Transcription factor
Regulation mode: repressor
Size: 1 genes in 1 operons
Method: comparative genomics reconstruction; positions are relative to the first gene's start codon

Regulated operons:
- mntH. Site: TTTCGTTATGCCTAAA at -52 (score 4.2). Genes: mntH (RSal33209_1376): Manganese transport protein MntH.
